Source: MiMeDB, the Microbial Metabolites Database

## Reactions (main precursor => main product)
NADP(+) => Hydrogen Ion; enzyme: 2-alkyl-3-oxoalkanoate reductase; found in 3 microbes, among them Stenotrophomonas maltophilia, Shewanella oneidensis, Xanthomonas campestris; source RHEA
Hydrogen Ion => NADP(+); enzyme: 2-alkyl-3-oxoalkanoate reductase; found in 3 microbes, among them Stenotrophomonas maltophilia, Shewanella oneidensis, Xanthomonas campestris; source RHEA
Hydrogen Ion => NAD; enzyme: Enoyl-[acyl-carrier-protein] reductase [NADH] FabI; found in 3 microbes, among them Escherichia coli, Bacillus subtilis, Vibrio cholerae; source RHEA
Hydrogen Ion => NAD; enzyme: Enoyl-[acyl-carrier-protein] reductase [NADH] FabI; found in 1 microbe, among them Escherichia coli; source RHEA
Hydrogen Ion => NADP(+); enzyme: 3-oxoacyl-[acyl-carrier-protein] reductase FabG; found in 1 microbe, among them Escherichia coli; source RHEA
NADP(+) => Hydrogen Ion; enzyme: (4-alkanoyl-5-oxo-2,5-dihydrofuran-3-yl)methyl phosphate reductase; found in 1 microbe, among them Streptomyces griseus; source RHEA
Hydrogen Ion => NADP(+); enzyme: (4-alkanoyl-5-oxo-2,5-dihydrofuran-3-yl)methyl phosphate reductase; found in 1 microbe, among them Streptomyces griseus; source RHEA
di-mu-Sulfido-diiron(2+) => di-mu-Sulfido-diiron(1+); enzyme: Ferredoxin:CoB-CoM heterodisulfide reductase subunit B; found in 9 microbes, among them Methanosarcina mazei, Methanosarcina acetivorans; source RHEA
di-mu-Sulfido-diiron(1+) => di-mu-Sulfido-diiron(2+); enzyme: Ferredoxin/F(420)H(2)-dependent CoB-CoM heterodisulfide reductase subunit B; found in 3 microbes, among them Methanosarcina acetivorans; source RHEA
di-mu-Sulfido-diiron(1+) => Hydrogen; enzyme: H(2):CoB-CoM heterodisulfide,ferredoxin reductase subunit A; found in 11 microbes, among them Methanothermobacter thermautotrophicus, Methanothermobacter marburgensis, Methanococcus maripaludis; source RHEA
di-mu-Sulfido-diiron(1+) => formate; enzyme: H(2)/formate:CoB-CoM heterodisulfide,ferredoxin reductase subunit A; found in 5 microbes, among them Methanococcus maripaludis; source RHEA
Bilirubin => biliverdin IXalpha; enzyme: F420H(2)-dependent biliverdin reductase; found in 2 microbes, among them Mycobacterium tuberculosis; source RHEA
Nitrate => Nitrite; enzyme: Respiratory nitrate reductase subunit beta; found in 20 microbes, among them Haloferax mediterranei, Shewanella frigidimarina, Escherichia coli, Synechococcus elongatus, Bacillus subtilis, Synechocystis sp. PCC 6803, Bradyrhizobium sp., Mycobacterium tuberculosis, Shigella flexneri; source RHEA
Hydrogen Ion => diphosphate; enzyme: Carboxylic acid reductase; found in 1 microbe, among them Mycobacterium tuberculosis; source RHEA
Hydrogen Ion => NADP(+); enzyme: Peroxisomal 2,4-dienoyl-CoA reductase SPS19 [(3E)-enoyl-CoA-producing]; found in 1 microbe, among them Saccharomyces cerevisiae; source RHEA
Hydrogen Ion => Water; enzyme: Alkyl hydroperoxide reductase C; found in 31 microbes, among them Amphibacillus xylanus, Staphylococcus aureus, Salmonella enterica, Escherichia coli, Shigella flexneri, Helicobacter pylori, Buchnera aphidicola, Rhodospirillum rubrum, Bacillus subtilis, Acinetobacter calcoaceticus, Delftia acidovorans, Pseudomonas aeruginosa, Staphylococcus saprophyticus, Staphylococcus haemolyticus, Staphylococcus epidermidis; source RHEA
L-Cysteine => L-Cystine; enzyme: Alkyl hydroperoxide reductase E; found in 3 microbes, among them Mycobacterium bovis, Mycobacterium tuberculosis; source RHEA
ilicicolinate B => ilicicolin B; enzyme: Adenylate-forming reductase stbB; found in 2 microbes, among them Stachybotrys bisbyi, Acremonium egyptiacum; source RHEA
2,3-bis-O-(phytanyl)-sn-glycerol 1-phosphate => 2,3-bis-O-(geranylgeranyl)-sn-glycerol 1-phosphate; enzyme: Digeranylgeranylglycerophospholipid reductase; found in 22 microbes, among them Methanococcus maripaludis, Methanobrevibacter smithii, Methanococcus vannielii, Methanococcus aeolicus, Thermococcus gammatolerans, Methanothermobacter thermautotrophicus, Archaeoglobus fulgidus, Pyrococcus horikoshii, Methanosphaera stadtmanae, Sulfolobus acidocaldarius, Methanocaldococcus jannaschii, Thermococcus kodakarensis, Methanopyrus kandleri, Pyrococcus furiosus, Pyrococcus abyssi; source RHEA
2,3-bis-O-(geranylgeranyl)-sn-glycerol 1-phosphate => 2,3-bis-O-(phytanyl)-sn-glycerol 1-phosphate; enzyme: Digeranylgeranylglycerophospholipid reductase; found in 22 microbes, among them Methanococcus maripaludis, Methanobrevibacter smithii, Methanococcus vannielii, Methanococcus aeolicus, Thermococcus gammatolerans, Methanothermobacter thermautotrophicus, Archaeoglobus fulgidus, Pyrococcus horikoshii, Methanosphaera stadtmanae, Sulfolobus acidocaldarius, Methanocaldococcus jannaschii, Thermococcus kodakarensis, Methanopyrus kandleri, Pyrococcus furiosus, Pyrococcus abyssi; source RHEA
Phytyl diphosphate => (2E,6E,10E)-geranylgeranyl diphosphate; enzyme: Digeranylgeranylglycerophospholipid reductase; found in 1 microbe; source RHEA
(2E,6E,10E)-geranylgeranyl diphosphate => Phytyl diphosphate; enzyme: Digeranylgeranylglycerophospholipid reductase; found in 1 microbe, among them Sulfolobus acidocaldarius; source RHEA
sn-3-O-phytanylglycerol 1-phosphate => sn-3-O-(geranylgeranyl)glycerol 1-phosphate; enzyme: Digeranylgeranylglycerophospholipid reductase; found in 1 microbe, among them Sulfolobus acidocaldarius; source RHEA
sn-3-O-(geranylgeranyl)glycerol 1-phosphate => sn-3-O-phytanylglycerol 1-phosphate; enzyme: Digeranylgeranylglycerophospholipid reductase; found in 1 microbe, among them Sulfolobus acidocaldarius; source RHEA
Daidzein => R-Dihydrodaidzein; enzyme: Daidzein reductase; found in 2 microbes
Genistein => R-Dihydrogenistein; enzyme: Daidzein reductase; found in 2 microbes
S-Dihydrodaidzein => S-Tetrahydrodaidzein; enzyme: Dihydrodaidzein reductase; found in 2 microbes
S-Dihydrogenistein => S-Tetrahydrogenistein; enzyme: Dihydrodaidzein reductase; found in 2 microbes, among them Lactococcus garvieae
S-Tetrahydrodaidzein => Equol; enzyme: Tetrahydrodaidzein reductase; found in 2 microbes, among them Lactococcus garvieae
S-Tetrahydrogenistein => S-5-Hydroxyl-equol; enzyme: Tetrahydrodaidzein reductase; found in 2 microbes, among them Lactococcus garvieae
L-Cystine => L-Cysteine; enzyme: Probable adenosylcobalamin-dependent ribonucleoside-triphosphate reductase; found in 12 microbes, among them Nitratiruptor sp. SB155-2, Lactobacillus helveticus, Lactobacillus casei, brevis, Lactobacillus gasseri, Lactobacillus delbrueckii, Lactobacillus acidophilus, Mycobacterium virus, Mycobacterium virus L5; source RHEA
L-Cystine => L-Cysteine; enzyme: Probable adenosylcobalamin-dependent ribonucleoside-triphosphate reductase; found in 12 microbes; source RHEA
L-Cystine => L-Cysteine; enzyme: Vitamin B12-dependent ribonucleoside-diphosphate reductase; found in 150 microbes, among them Pyrococcus furiosus, Thermoplasma acidophilum, Bacillus subtilis, Streptomyces clavuligerus, Aquifex aeolicus, Streptomyces coelicolor, Treponema pallidum, Chlamydia trachomatis, Escherichia coli, Mycobacterium bovis, Mycobacterium smegmatis, Salmonella enterica, Haemophilus influenzae, Mycoplasma genitalium, Helicobacter pylori, Buchnera aphidicola, Synechocystis sp. PCC 6803, Mycoplasma pneumoniae, Mycobacterium tuberculosis, Bdellovibrio bacteriovorus, Leptospira interrogans serovar Copenhageni str. Fiocruz L1-130, Rhodopirellula baltica, Streptomyces avermitilis, Bradyrhizobium japonicum, Leptospira interrogans serovar Lai str. 56601, Agrobacterium tumefaciens, Mycobacterium leprae, Bacillus halodurans, Chlamydia muridarum, Mycoplasma gallisepticum, Streptomyces cattleya, Chlamydia pneumoniae, Saccharomyces cerevisiae, Schizosaccharomyces pombe, Encephalitozoon cuniculi, Neurospora crassa, Human gammaherpesvirus 8, Alcelaphine gammaherpesvirus 1, Human gammaherpesvirus 4, Human alphaherpesvirus 1, Human alphaherpesvirus 3, Human alphaherpesvirus 2, Escherichia virus T4, Equid alphaherpesvirus 1, Equid alphaherpesvirus 4, Suid alphaherpesvirus 1, Bovine alphaherpesvirus 1, Saimiriine gammaherpesvirus 2, Equid gammaherpesvirus 2, Ostreid herpesvirus 1, Psittacid alphaherpesvirus 1, Gallid alphaherpesvirus 2; source RHEA
2'-Deoxyadenosine 5'-diphosphate => L-Cysteine; enzyme: Vitamin B12-dependent ribonucleoside-diphosphate reductase; found in 150 microbes, among them Pyrococcus furiosus, Thermoplasma acidophilum, Bacillus subtilis, Streptomyces clavuligerus, Aquifex aeolicus, Streptomyces coelicolor, Treponema pallidum, Chlamydia trachomatis, Escherichia coli, Mycobacterium bovis, Mycobacterium smegmatis, Salmonella enterica, Haemophilus influenzae, Mycoplasma genitalium, Helicobacter pylori, Buchnera aphidicola, Synechocystis sp. PCC 6803, Mycoplasma pneumoniae, Mycobacterium tuberculosis, Bdellovibrio bacteriovorus, Leptospira interrogans serovar Copenhageni str. Fiocruz L1-130, Rhodopirellula baltica, Streptomyces avermitilis, Bradyrhizobium japonicum, Leptospira interrogans serovar Lai str. 56601, Agrobacterium tumefaciens, Mycobacterium leprae, Bacillus halodurans, Chlamydia muridarum, Mycoplasma gallisepticum, Streptomyces cattleya, Chlamydia pneumoniae, Saccharomyces cerevisiae, Schizosaccharomyces pombe, Encephalitozoon cuniculi, Neurospora crassa, Human gammaherpesvirus 8, Alcelaphine gammaherpesvirus 1, Human gammaherpesvirus 4, Human alphaherpesvirus 1, Human alphaherpesvirus 3, Human alphaherpesvirus 2, Escherichia virus T4, Equid alphaherpesvirus 1, Equid alphaherpesvirus 4, Suid alphaherpesvirus 1, Bovine alphaherpesvirus 1, Saimiriine gammaherpesvirus 2, Equid gammaherpesvirus 2, Ostreid herpesvirus 1, Psittacid alphaherpesvirus 1, Gallid alphaherpesvirus 2; source RHEA
Cytidine triphosphate => Deoxycytidine 5'-triphosphate; enzyme: Anaerobic ribonucleoside-triphosphate reductase; found in 4 microbes, among them Escherichia coli, Haemophilus influenzae, Salmonella enterica, Escherichia virus T4; source RHEA
Uridine triphosphate => Deoxyuridine triphosphate; enzyme: Anaerobic ribonucleoside-triphosphate reductase; found in 4 microbes, among them Escherichia coli, Haemophilus influenzae, Salmonella enterica, Escherichia virus T4; source RHEA
formate => Deoxyadenosine triphosphate; enzyme: Anaerobic ribonucleoside-triphosphate reductase; found in 4 microbes; source RHEA
Guanosine triphosphate => 2'-Deoxyguanosine 5'-triphosphate; enzyme: Anaerobic ribonucleoside-triphosphate reductase; found in 4 microbes, among them Escherichia coli, Haemophilus influenzae, Salmonella enterica, Escherichia virus T4; source RHEA

Reaction type: Reduction